EC 1.3.1.20: trans-1,2-dihydrobenzene-1,2-diol dehydrogenase (BRENDA) (part 3 of 3)
Reaction: trans-1,2-Dihydrobenzene-1,2-diol + NADP+ = catechol + NADPH + H+

Chow, K.C.; Lu, M.P.; Wu, M.T. Expression of dihydrodiol dehydrogenase plays important roles in apoptosis- and drug-resistance of A431 squamous cell carcinoma (2006), J. Dermatol. Sci., 41, 205-212.
Organisms: Homo sapiens
Source tissue: A-431 cell (squamous cell carcinoma)
Application: medicine (high expression level of enzyme in A431 squamous cell carcinoma, which is barely detectable in other normal or malignant cutaneous cells, including keratinocytes)

Carbone, V.; Sumii, R.; Ishikura, S.; Asada, Y.; Hara, A.; El-Kabbani, O. Structure of monkey dimeric dihydrodiol dehydrogenase in complex with isoascorbic acid (2008), Acta Crystallogr. Sect. D, 64, 532-542.
Organisms: Macaca fascicularis, Macaca fuscata
Protein: DHDH (Q9TQS6) [Macaca fascicularis]
Natural substrates and products: camphorquinone + NADPH + H+ -> ? (enzyme has dehydrogenase and reductase activities, enzyme is identical to NADP+-dependent D-xylose dehydrogenase) [Macaca fascicularis]; dihydrodiol dehydrogenase catalyzes the NADP+-linked oxidation of dihydrodiols of aromatic hydrocarbons to their corresponding catechols and is regarded as a toxication enzyme in the metabolism of carcinogenic polycyclic aromatic hydrocarbons because oxidation by the enzyme yields reactive and redox-active ortho-quinones and reactive oxygen species, broad substrate specificity indicates additional roles of the enzyme in the metabolism of endogenous and xenobiotic carbonyl compounds and the prevention of the development of glycation [Macaca fascicularis]
Substrates and products: camphorquinone + NAD(P)H -> (1R)-1,7,7-trimethylbicyclo[2.2.1]heptane-2,3-diol + NADP+ [Macaca fuscata]; D-xylose + NADP+ -> D-xylono-1,5-lactone + NADPH + H+ [Macaca fuscata]
Cofactors: NAD(P)H (high affinity for NADP(H)) [Macaca fuscata]; NADP+ [Macaca fascicularis]; NADPH [Macaca fascicularis]
Inhibitors (-): 4-hydroxyacetophenone [Macaca fascicularis, Macaca fuscata]; isoascorbic acid (competitive inhibitor) [Macaca fascicularis]; isoascorbic acid [Macaca fuscata]
IC50: 0.00097 mM for 4-hydroxyacetophenone (wild type enzyme, in 25 mM Tris-HCl pH 7.5, at 25°C) [Macaca fuscata]; 0.00097 mM for 4-hydroxyacetophenone (determined in the camphorquinone reduction, inhibitor is uncompetitive with respect to camphorquinone) [Macaca fascicularis]; 0.006 mM for 4-hydroxyacetophenone (mutant enzyme W254Y, in 25 mM Tris-HCl pH 7.5, at 25°C) [Macaca fuscata]; 0.006 mM for 4-hydroxyacetophenone (mutant W254Y) [Macaca fascicularis]; 0.037 mM for isoascorbic acid (wild type enzyme, in 25 mM Tris-HCl pH 7.5, at 25°C) [Macaca fuscata]; 0.038 mM for isoascorbic acid (mutant enzyme W254Y, in 25 mM Tris-HCl pH 7.5, at 25°C) [Macaca fuscata]; 0.038 mM for isoascorbic acid (determined in the camphorquinone reduction, inhibitor is uncompetitive with respect to camphorquinone) [Macaca fascicularis]; 0.038 mM for isoascorbic acid (mutant W254Y) [Macaca fascicularis]; 0.066 mM for isoascorbic acid (mutant enzyme W254A, in 25 mM Tris-HCl pH 7.5, at 25°C) [Macaca fuscata]; 0.066 mM for isoascorbic acid (mutant W254A) [Macaca fascicularis]; 0.075 mM for 4-hydroxyacetophenone (mutant enzyme F154A, in 25 mM Tris-HCl pH 7.5, at 25°C) [Macaca fuscata]; 0.075 mM for 4-hydroxyacetophenone (rmutant F279A) [Macaca fascicularis]; 0.078 mM for 4-hydroxyacetophenone (mutant enzyme F154A, in 25 mM Tris-HCl pH 7.5, at 25°C) [Macaca fuscata]; 0.078 mM for 4-hydroxyacetophenone (mutant F154A) [Macaca fascicularis]; 0.083 mM for 4-hydroxyacetophenone (mutant enzyme W254A, in 25 mM Tris-HCl pH 7.5, at 25°C) [Macaca fuscata]; 0.083 mM for 4-hydroxyacetophenone (mutant W254A) [Macaca fascicularis]; 0.136 mM for 4-hydroxyacetophenone (mutant enzyme W125Y, in 25 mM Tris-HCl pH 7.5, at 25°C) [Macaca fuscata]; 0.136 mM for 4-hydroxyacetophenone (mutant W125Y) [Macaca fascicularis]; 0.288 mM for isoascorbic acid (mutant enzyme F154A, in 25 mM Tris-HCl pH 7.5, at 25°C) [Macaca fuscata]; 0.288 mM for isoascorbic acid (mutant F154A) [Macaca fascicularis]; 3.94 mM for isoascorbic acid (mutant enzyme F154A, in 25 mM Tris-HCl pH 7.5, at 25°C) [Macaca fuscata]; 3.94 mM for isoascorbic acid (mutant F279A) [Macaca fascicularis]; 4.176 mM for isoascorbic acid (mutant enzyme W125Y, in 25 mM Tris-HCl pH 7.5, at 25°C) [Macaca fuscata]; 4.176 mM for isoascorbic acid (mutant W125Y) [Macaca fascicularis]
KM: 0.1 mM for Camphorquinone (wild type enzyme, in 25 mM Tris-HCl pH 7.5, at 25°C) [Macaca fuscata]; 0.84 mM for Camphorquinone (mutant enzyme W254Y, in 25 mM Tris-HCl pH 7.5, at 25°C) [Macaca fuscata]; 0.84 mM for Camphorquinone (reduction reaction of mutant W254Y, using 0.1 mM NADPH as coenzyme) [Macaca fascicularis]; 1.5 mM for Camphorquinone (mutant enzyme F154A, in 25 mM Tris-HCl pH 7.5, at 25°C) [Macaca fuscata]; 1.5 mM for Camphorquinone (reduction reaction of mutant F154A, using 0.1 mM NADPH as coenzyme) [Macaca fascicularis]; 2.4 mM for Camphorquinone (reduction reaction of mutant R41D, using 0.1 mM NADPH as coenzyme) [Macaca fascicularis]; 2.6 mM for Camphorquinone (reduction reaction of mutant F279A, using 0.1 mM NADPH as coenzyme) [Macaca fascicularis]; 3.1 mM for Camphorquinone (reduction reaction of mutant R37D, using 0.1 mM NADPH as coenzyme) [Macaca fascicularis]; 3.6 mM for Camphorquinone (mutant enzyme W254A, in 25 mM Tris-HCl pH 7.5, at 25°C) [Macaca fuscata]; 3.6 mM for Camphorquinone (reduction reaction of mutant W254A, using 0.1 mM NADPH as coenzyme) [Macaca fascicularis]; 4.4 mM for D-xylose (wild type enzyme, in 25 mM Tris-HCl pH 7.5, at 25°C) [Macaca fuscata]; 5.1 mM for Camphorquinone (reduction reaction of mutant H76Q, using 0.1 mM NADPH as coenzyme) [Macaca fascicularis]; 5.2 mM for Camphorquinone (reduction reaction of mutant R37A, using 0.1 mM NADPH as coenzyme) [Macaca fascicularis]; 8.1 mM for Camphorquinone (reduction reaction of mutant A36D, using 0.1 mM NADPH as coenzyme) [Macaca fascicularis]; 11 mM for Camphorquinone (reduction reaction of wild type enzyme, using 0.1 mM NADPH as coenzyme) [Macaca fascicularis]; 12 mM for Camphorquinone (reduction reaction of mutant H79Q, using 0.1 mM NADPH as coenzyme) [Macaca fascicularis]; 13 mM for Camphorquinone (mutant enzyme W125Y, in 25 mM Tris-HCl pH 7.5, at 25°C) [Macaca fuscata]; 13 mM for Camphorquinone (reduction reaction of mutant W125Y, using 0.1 mM NADPH as coenzyme) [Macaca fascicularis]; 14 mM for D-xylose (mutant enzyme W254Y, in 25 mM Tris-HCl pH 7.5, at 25°C) [Macaca fuscata]; 17 mM for Camphorquinone (reduction reaction of mutant K97M, using 0.1 mM NADPH as coenzyme) [Macaca fascicularis]; 20 mM for D-xylose (mutant enzyme F279A, in 25 mM Tris-HCl pH 7.5, at 25°C) [Macaca fuscata]; 21 mM for Camphorquinone (reduction reaction of mutant K79R, using 0.1 mM NADPH as coenzyme) [Macaca fascicularis]; 26 mM for Camphorquinone (mutant enzyme F279A, in 25 mM Tris-HCl pH 7.5, at 25°C) [Macaca fuscata]; 36 mM for D-xylose (mutant enzyme F154A, in 25 mM Tris-HCl pH 7.5, at 25°C) [Macaca fuscata]; 67 mM for D-xylose (mutant enzyme W125Y, in 25 mM Tris-HCl pH 7.5, at 25°C) [Macaca fuscata]; 90 mM for D-xylose (mutant enzyme W254A, in 25 mM Tris-HCl pH 7.5, at 25°C) [Macaca fuscata]
kcat: 0.004 s-1 for Camphorquinone (reduction reaction of mutant K79R, 0.1 mM NADPH) [Macaca fascicularis]; 0.004 s-1 for Camphorquinone (reduction reaction of mutant K97M, 0.1 mM NADPH) [Macaca fascicularis]; 0.02 s-1 for Camphorquinone (reduction oxidation reaction of mutant A36D, 0.1 mM NADPH) [Macaca fascicularis]; 0.05 s-1 for Camphorquinone (reduction oxidation reaction of mutante R37D, 0.1 mM NADPH) [Macaca fascicularis]; 0.6 s-1 for Camphorquinone (reduction reaction of mutant H79Q, 0.1 mM NADPH) [Macaca fascicularis]; 0.9 s-1 for Camphorquinone (oxidation reaction of mutant R41D, 0.1 mM NADPH) [Macaca fascicularis]; 2.1 s-1 for Camphorquinone (reduction reaction of mutant R37A, 0.1 mM NADPH) [Macaca fascicularis]; 2.6 s-1 for D-xylose (wild type enzyme, in 25 mM Tris-HCl pH 7.5, at 25°C) [Macaca fuscata]; 3.6 s-1 for Camphorquinone (reduction reaction of mutant H76Q, 0.1 mM NADPH) [Macaca fascicularis]; 20 s-1 for Camphorquinone (wild type enzyme, in 25 mM Tris-HCl pH 7.5, at 25°C) [Macaca fuscata]; 20 s-1 for Camphorquinone (reduction reaction of wild type enzyme, 0.1 mM NADPH) [Macaca fascicularis]
Variants: A36D (shows a decreased kcat value compared to the wild type enzyme) [Macaca fuscata]; A36D (production by site-directed mutagenesis) [Macaca fascicularis]; D280A (shows a decreased kcat value compared to the wild type enzyme) [Macaca fuscata]; D280A (production by site-directed mutagenesis) [Macaca fascicularis]; F154A (shows a decreased kcat value compared to the wild type enzyme) [Macaca fuscata]; F154A (production by site-directed mutagenesis) [Macaca fascicularis]; F279A (shows a decreased kcat value compared to the wild type enzyme) [Macaca fuscata]; F279A (production by site-directed mutagenesis) [Macaca fascicularis]; H76Q (shows a decreased kcat value compared to the wild type enzyme) [Macaca fuscata]; H76Q (production by site-directed mutagenesis) [Macaca fascicularis]; H79Q (shows a decreased kcat value compared to the wild type enzyme) [Macaca fuscata]; H79Q (production by site-directed mutagenesis) [Macaca fascicularis]; K97M (shows a decreased kcat value compared to the wild type enzyme) [Macaca fuscata]; K97M (production by site-directed mutagenesis) [Macaca fascicularis]; K97R (shows a decreased kcat value compared to the wild type enzyme) [Macaca fuscata]; K97R (production by site-directed mutagenesis) [Macaca fascicularis]; R37A (shows a decreased kcat value compared to the wild type enzyme) [Macaca fuscata]; R37A (production by site-directed mutagenesis) [Macaca fascicularis]; R37D (shows a decreased kcat value compared to the wild type enzyme) [Macaca fuscata]; R37D (production by site-directed mutagenesis) [Macaca fascicularis]; R41A (shows a decreased kcat value compared to the wild type enzyme) [Macaca fuscata]; R41A (production by site-directed mutagenesis) [Macaca fascicularis]; R41D (shows a decreased kcat value compared to the wild type enzyme) [Macaca fuscata]; R41D (production by site-directed mutagenesis) [Macaca fascicularis]; W125Y (shows a decreased kcat value compared to the wild type enzyme) [Macaca fuscata]; W125Y (production by site-directed mutagenesis) [Macaca fascicularis]; W254A (shows a decreased kcat value compared to the wild type enzyme) [Macaca fuscata]; W254A (production by site-directed mutagenesis) [Macaca fascicularis]; W254Y (shows a decreased kcat value compared to the wild type enzyme) [Macaca fuscata]; W254Y (production by site-directed mutagenesis) [Macaca fascicularis]
Subunits: dimer [Macaca fascicularis]; dimer (x-ray crystallography) [Macaca fuscata]
Crystal structure: crystals are obtained at 19.9°C in a culture plate via the vapour-diffusion method, crystal structure of dimeric dihydrodiol dehydrogenase complexed with the inhibitor isoascorbic acid is determined at 2.59 A resolution [Macaca fascicularis]; in complex with isoascorbic acid, vapour diffusion method with 2 M ammonium sulfate, 0.1 M sodium citrate buffer pH 5.0, at 20°C [Macaca fuscata]
Cloning: expressed in Escherichia coli BL21 (DE3) cells [Macaca fuscata]; wild-type protein and mutants are expressed in Escherichia coli BL21 (DE3) [Macaca fascicularis]
Purification: the recombinant enzymes are purified from the 12000g supernatants of the homogenates of the cells [Macaca fascicularis]
Names used: dihydrodiol dehydrogenase [Macaca fuscata, Macaca fascicularis]

Pan, B.F.; Nelson, J.A. Dihydrodiol dehydrogenase in drug resistance and sensitivity of human carcinomas (2007), Cancer Chemother. Pharmacol., 59, 697-702.
Organisms: Homo sapiens
Substrates and products: trans-1,2-dihydrobenzene-1,2-diol + NAD(P)+ -> catechol + NAD(P)H
Cofactors: NAD(P)+
Source tissue: Caki-1 cell; Caki-dTub cell
Names used: DDH; dihydrodiol dehydrogenase

Carbone, V.; Hara, A.; El-Kabbani, O. Structural and functional features of dimeric dihydrodiol dehydrogenase (2008), Cell. Mol. Life Sci., 65, 1464-1474.
Organisms: Bos taurus, Macaca fascicularis, Sus scrofa, Mus musculus, Pongo abelii
Protein: DHDH (Q148L6) [Bos taurus]; Dhdh (Q9DBB8) [Mus musculus]; DHDH (Q5R5J5) [Pongo abelii]
Substrates and products: camphorquinone + NAD(P)H -> (1R)-1,7,7-trimethylbicyclo[2.2.1]heptane-2,3-diol + NADP+ [Sus scrofa, Macaca fascicularis, Mus musculus, Pongo abelii, Bos taurus]; D-xylose + NADP+ -> D-xylono-1,5-lactone + NADPH + H+ [Sus scrofa, Macaca fascicularis, Mus musculus, Pongo abelii, Bos taurus]; trans-1,2-dihydrobenzene-1,2-diol + NAD(P)+ -> catechol + NAD(P)H (product: the reaction produces a ketol which then enolizes to the catechol) [Sus scrofa, Macaca fascicularis, Mus musculus, Pongo abelii, Bos taurus]
Cofactors: NAD+ [Sus scrofa, Macaca fascicularis, Mus musculus, Pongo abelii, Bos taurus]; NADP+ (dependent on) [Sus scrofa, Macaca fascicularis, Mus musculus, Pongo abelii, Bos taurus]
Metals and ions: Mg2+ (activates) [Macaca fascicularis, Sus scrofa]
Inhibitors (-): 2,6-dihydroxyanthraquinone (competitive inhibitor) [Macaca fascicularis, Sus scrofa]; 4-hydroxyacetophenone (competitive inhibitor) [Macaca fascicularis, Sus scrofa]; isoascorbic acid (competitive inhibitor) [Macaca fascicularis, Sus scrofa]; L-ascorbic acid (competitive inhibitor) [Macaca fascicularis, Sus scrofa]
IC50: 0.043 mM for isoascorbic acid [Sus scrofa]; 0.45 mM for L-ascorbic acid [Sus scrofa]
Source tissue: kidney [Macaca fascicularis]; lens [Mus musculus]; not found in liver and kidney [Mus musculus]
Variants: F279A (the mutation affects inhibition and substrate affinity) [Macaca fascicularis]; K97M (mutant shows almost complete abrogation in activity for D-xylose oxidation and NADP+, and very poor activity with camphorquinone reduction and NADPH) [Macaca fascicularis]; K97R (mutant shows almost complete abrogation in activity for D-xylose oxidation and NADP+, and very poor activity with camphorquinone reduction and NADPH) [Macaca fascicularis]; W125A (the mutation affects inhibition and substrate affinity) [Macaca fascicularis]; W254A (the mutation affects inhibition and substrate affinity) [Macaca fascicularis]
Subunits: dimer (x-ray crystallography) [Sus scrofa, Macaca fascicularis]
Names used: DHDH [Sus scrofa, Macaca fascicularis, Mus musculus, Pongo abelii, Bos taurus]; dihydrodiol dehydrogenase [Sus scrofa, Macaca fascicularis, Mus musculus, Pongo abelii, Bos taurus]

Wang, H.W.; Lin, C.P.; Chiu, J.H.; Chow, K.C.; Kuo, K.T.; Lin, C.S.; Wang, L.S. Reversal of inflammation-associated dihydrodiol dehydrogenases (AKR1C1 and AKR1C2) overexpression and drug resistance in nonsmall cell lung cancer cells by wogonin and chrysin (2007), Int. J. Cancer, 120, 2019-2027.
Organisms: Homo sapiens
Protein: AKR1C2 (P52895), AKR1C1 (Q04828) (AKR1C2 (P52895): aldo-keto reductase family 1 member C2, AKR1C2; AKR1C1 (Q04828): aldo-keto reductase family 1 member C1, AKR1C1)
Substrates and products: trans-1,2-dihydrobenzene-1,2-diol + NAD(P)+ -> catechol + NAD(P)H
Cofactors: NAD(P)+
Activators (+): interleukin-6 (stimulates enzyme expression)
Inhibitors (-): chrysin (inhibits enzyme expression at concentrations higher than 0.01 mM; inhibits enzyme expression at concentrations higher than 0.01 mM); enzyme expression is not inhibited by baicalin and baicalein; enzyme expression is not inhibited by baicalin and baicalein; wogonin (inhibits enzyme expression at concentrations higher than 0.0025 mM; inhibits enzyme expression at concentrations higher than 0.0025 mM)
Source tissue: non-small cell lung cancer cell
Molecular weight: 34000 Da (SDS-PAGE)
Names used: AKR1C1; AKR1C2; DDH (member of the aldo-keto reductases superfamily which plays a central role in the metabolism of steroid hormones, prostaglandins and xenobiotics); dihydrodiol dehydrogenase

Carbone, V.; Endo, S.; Sumii, R.; Chung, R.P.; Matsunaga, T.; Hara, A.; El-Kabbani, O. Structures of dimeric dihydrodiol dehydrogenase apoenzyme and inhibitor complex: probing the subunit interface with site-directed mutagenesis (2007), Proteins Struct. Funct. Bioinform., 70, 176-187.
Organisms: Macaca fascicularis
Substrates and products: D-xylose + NADP+ -> D-xylono-1,5-lactone + NADPH + H+; trans-1,2-dihydrobenzene-1,2-diol + NAD(P)+ -> catechol + NAD(P)H
Cofactors: NADP+ dependent on
Inhibitors (-): 4-hydroxyacetophenone
Variants: R148A activity and temperature stability are similar to the wild type enzyme; R148A/R202A very low activity, the Vmax value of the mutant enzyme is 3.7fold lower than the wild type enzyme, displays significant temperature sensitivity; R202A activity and temperature stability are similar to the wild type enzyme
Subunits: dimer X-ray crystallography, the intact dimer is not essential for catalytic activity
Crystal structure: vapour diffusion method with 2 M ammonium phosphate and 0.1 M sodium citrate buffer (pH 5.6) and 20% glycerol
Cloning: expressed in Escherichia coli BL21(DE3) cells
Purification: ammonium sulfate precipitation, Red Sepharose column chromatography, and Sephadex G-100 gel filtration
Names used: dihydrodiol dehydrogenase
Temperature Stability [°C]: 37 the wild type enzyme and mutant enzymes R148A and R202A are stable at 37°C
IC50 (mM): 0.00097 wild type enzyme 4-hydroxyacetophenone

Chang, H.C.; Chen, Y.L.; Chan, C.P.; Yeh, K.T.; Kuo, S.J.; Ko, C.J.; Fang, H.Y. Overexpression of dihydrodiol dehydrogenase as a prognostic marker in resected gastric cancer patients (2009), Digest. Dis. Sci., 54, 342-347.
Organisms: Homo sapiens
Natural substrates and products: the enzyme is a member of the aldo-keto reductase superfamily, which normally reduces polycyclic aromatic hydrocarbons in the liver, it plays an important role in detoxification
Specific activity: DDH expression in resected gastric cancer specimens correlated with mortality
Localisation: cytoplasm
Source tissue: adenocarcinoma cell (tumor from patients with gastric cancer); liver
Application: diagnostics (overexpression of dihydrodiol dehydrogenase as a prognostic marker in resected gastric cancer patients, patients with DDH overexpression have a significantly higher incidence of early tumor recurrence and distant metastasis)
Names used: DDH; dihydrodiol dehydrogenase

Carbone, V.; Endo, S.; Sumii, R.; Chung, R.; Matsunaga, T.; Hara, A.; El-Kabbani, O. Structures of dimeric dihydrodiol dehydrogenase apoenzyme and inhibitor complex: Probing the subunit interface with site-directed mutagenesis (2008), Proteins Struct. Funct. Genet., 70, 176-187.
Organisms: Macaca fascicularis
Protein: DHDH (Q9TQS6)
Natural substrates and products: dimeric dihydrodiol dehydrogenase catalyses the nicotinamide adenine dinucleotide phosphate NADP+-dependent oxidation of trans-dihydrodiols of aromatic hydrocarbons to their corresponding catechols, dimeric dihydrodiol dehydrogenase is also competent in the NADPH-driven reduction of a limited number of aldehyde and dicarbonyl compounds such as 3-deoxyglucosone, camphorquinone, and 3-nitrobenzaldehyde
Cofactors: NADP+; NADPH
Inhibitors (-): 4-hydroxyacetophenone
IC50: 0.00097 mM for 4-hydroxyacetophenone (the hydroxyl group of 4-hydroxyacetophenone forms hydrogen bond interactions with the side-chain oxygen and the main chain nitrogen of Asp280, the benzene ring and methyl group make a number of hydrophobic contacts with Phe279, Leu158 and Leu177)
Specific activity: 0.04 µmol/min/mg (R148A and R202A mutant, 25 mM Tris-HCl, pH 7.5, 0.25 mM NADP+); 0.05 µmol/min/mg (wild type enzyme in dimeric form, 25 mM Tris-HCl, pH 7.5, 0.25 mM NADP+); 1.2 µmol/min/mg (monomeric form)
Variants: R148A (mutagenesis is performed using a QuickChange site-directed mutagenesis kit, dehydrogenase activity is comparable to that of the wild type); R148A/R202A (mutagenesis is performed using a QuickChange site-directedmutagenesis kit); R202A (mutagenesis is performed using a QuickChange site-directed mutagenesis kit, dehydrogenase activity is comparable to that of the wild type)
Subunits: dimer (site-directed mutagenesis has demonstrated that the intact dimer is not essential for catalytic activity); the dissociation of DD into the monomer largely affects the stability rather than catalytic activity
Molecular weight: 70000 Da (determined by gel filtration)
pH optimum: 7.5 (assay at)
Thermal stability: 37 °C (no activity of the 37°C-inactivated R148A/R202A mutant is recovered by the addition of 0.1 mM NADP+ and 40% glycerol)
Crystal structure: dimeric apoenzyme (at 2.0 A resolution) and enzyme-inhibitor complex (at 2.9 A resolution), crystals are grown using droplets consisting of the dihydrodiol dehydrogenase/NADPH solution mixed with a matching volume containing 1.5 M ammonium phosphate and 0.1 M sodium citrate at pH 5.6, tertiary structure is formed by a classical dinucleotide binding fold comprising of 2 beta-alpha-beta-alpha-beta motifs at the N-terminus and an eight-stranded, predominantly antiparallel beta-sheet at the C-terminus
Cloning: in Escherichia coli BL21(DE3)
Purification: recombinant enzymes are purified from the 12000g supernatants of the homogenates of the cells, the single mutant enzymes are partially purified by the ammonium sulphate fractionation and chromatography on a Sephadex G-100 column, the wild type and double mutant enzyme are further purified by chromatography on a Red Sepharose column
Names used: dihydrodiol dehydrogenase

Liu, D.; Pan, L.; Li, Z.; Cai, Y.; Miao, J. Metabolites analysis, metabolic enzyme activities and bioaccumulation in the clam Ruditapes philippinarum exposed to benzo[a]pyrene (2014), Ecotoxicol. Environ. Saf., 107, 251-259.
Organisms: Ruditapes philippinarum
Substrates and products: naphthalene dihydrodiol + NADP+ -> ? + NADPH + H+
Cofactors: NADP+
Source tissue: digestive gland; gill
Names used: dihydrodiol dehydrogenase